Drug: Polyglactin 370 (USAN)
KEGG drug D05556
Also called: Polyglactin

[Properties]
Formula: (C6H8O4)m. (C4H4O4)n

[Efficacy]
Surgical aid (surgical suture coating, absorbable)

[Cross-references]
CAS: 26780-50-7
PubChem: 47207220
ChEBI: 53493
LigandBox: D05556
